Sorbitol Dehydrogenase (SOR1, UniProt P35497)

Organism: Saccharomyces cerevisiae S288C
EC: 1.1.1.14

Reactions catalysed:
Sorbitol + NAD => NADH + Hydrogen Ion + keto-D-fructose